Pathway figure: Exercise and Health: Can Biotechnology Confer Similar Benefits?
Paper: Exercise and Health: Can Biotechnology Confer Similar Benefits?. R. Sanders Williams, et al. PLoS Med. 2005 Mar;2(3):e68. PMC1069664, Figure 2

Caption: A tonic pattern of motor nerve activity promotes changes in intracellular calcium that trigger a variety of intracellular events that modify the function of nuclear transcription factors. The pathway transduced by calcineurin and NFAT is highlighted in larger type. Other signals are received by cell surface receptors to activate similar or parallel signaling events. Signaling proteins that participate in transducing effects of contractile activity to specific genes include ion channels (TRP), scaffolding proteins (Homer), protein phosphatases and protein kinases (calcineurin, CAMK, p38MAPK), DNA-binding transcription factors (shown in red; NFAT, MEF2, PGC-1, ATF2), and endogenous inhibitors (shown in blue; GSK3, HDAC, and MCIP) (inhibitors antagonize gene activation via the pathways indicated, in some cases acting as negative feedback regulators).
